SLC6A4 (Homo sapiens): relations recorded in PANTHER
Pathway Commons derived these pairs by rule from the database's reactions. Any PMIDs belong to those reactions, and may not test the pair.

SLC6A4 catalyses a step that follows the step catalysed by SNAP23; SNAP25 [PMID 7681602, 12519779, 17478680, 17506858, 17726476, 17891149]; SNAP29; STX3; VAMP1; VAMP2 [PMID 7681602, 12519779, 17478680, 17506858, 17726476, 17891149]; VAMP3.